RAB11A
Type: protein
Organism: Homo sapiens
Identifier: P62491
Protein name: Ras-related protein Rab-11A

Curated causal relations that act on it:
PRKCA (Protein kinase C alpha type) acts, with unknown effect, on RAB11A by phosphorylation at Ser177 (TEIYRIVsQKQMSDR).
  Evidence (PMID 22188018; in vitro): This report shows for the first time that Rab11 is differentially phosphorylated by distinct PKC isoenzymes and that this post-translational modification might be a regulatory mechanism of intracellular trafficking.Our results demonstrate that classical PKC (PKCα and PKCβII but not PKCβI) directly phosphorylate Rab11 in vitro. In addition, novel PKCε and PKCη but not PKCδ isoenzymes also phosphorylate Rab11. Mass spectrometry analysis revealed that Ser 177 is the Rab11 residue to be phosphorylated in vitro by either PKCβII or PKCε.

PRKCB (Protein kinase C beta type) acts, with unknown effect, on RAB11A by phosphorylation at Ser177 (TEIYRIVsQKQMSDR).
  Evidence (PMID 22188018; in vitro): This report shows for the first time that Rab11 is differentially phosphorylated by distinct PKC isoenzymes and that this post-translational modification might be a regulatory mechanism of intracellular trafficking.Our results demonstrate that classical PKC (PKCα and PKCβII but not PKCβI) directly phosphorylate Rab11 in vitro. In addition, novel PKCε and PKCη but not PKCδ isoenzymes also phosphorylate Rab11. Mass spectrometry analysis revealed that Ser 177 is the Rab11 residue to be phosphorylated in vitro by either PKCβII or PKCε.

PRKCE (Protein kinase C epsilon type) acts, with unknown effect, on RAB11A by phosphorylation at Ser177 (TEIYRIVsQKQMSDR).
  Evidence (PMID 22188018; in vitro): This report shows for the first time that Rab11 is differentially phosphorylated by distinct PKC isoenzymes and that this post-translational modification might be a regulatory mechanism of intracellular trafficking.Our results demonstrate that classical PKC (PKCα and PKCβII but not PKCβI) directly phosphorylate Rab11 in vitro. In addition, novel PKCε and PKCη but not PKCδ isoenzymes also phosphorylate Rab11. Mass spectrometry analysis revealed that Ser 177 is the Rab11 residue to be phosphorylated in vitro by either PKCβII or PKCε.